Organism: Homo sapiens
Source: DisGeNet, disease

Members (12):
1. CACNA1F, GNAT1, GNB3, GPR179, GRM6, LRIT3, NYX, PDE6B, RHO, SAG, SLC24A1, TRPM1

Category: NIGHT BLINDNESS, CONGENITAL STATIONARY, TYPE 2B (disorder)